MNXR135153: Progesterone,hydrogen-donor:oxygen oxidoreductase (21-hydroxylating)

Reaction: AH2 (MNXM1102421) + progesterone (MNXM730474) + O2 (MNXM735438) = A (MNXM35) + 21-hydroxyprogesterone (MNXM730534) + H2O (WATER)
Not balanced or not checked.
Compounds:
- AH2 (MNXM1102421; seedM:cpd11610)
- progesterone (MNXM730474; chebi:17026), C21H30O2, charge 0, SMILES CC(=O)[C@H]1CC[C@H]2[C@@H]3CCC4=CC(=O)CC[C@]4(C)[C@H]3CC[C@]12C
- O2 (MNXM735438; chebi:15379), O2, charge 0, SMILES O=O
- A (MNXM35; chebi:13193), H4*, charge 0, SMILES [H][*]([H])([H])[H]
- 21-hydroxyprogesterone (MNXM730534; chebi:16973), C21H30O3, charge 0, SMILES C[C@]12CC[C@H]3[C@@H](CCC4=CC(=O)CC[C@@]43C)[C@@H]1CC[C@@H]2C(=O)CO
- H2O (WATER; mnx:WATER), H2O, charge 0, SMILES [H]O[H]
EC numbers: 1.14.99.10 (Transferred entry: 1.14.14.16)

The same reaction in each source database:
- ModelSEED rxn06130 (Progesterone,hydrogen-donor:oxygen oxidoreductase (21-hydroxylating); R02213): O2 + Progesterone + AH2 = H2O + DOC + A
